Reaction: 2 H+ + 2 NADPH + 4-(Dimethylamino)azobenzene <-> 2 NADP+ + Aniline + N,N-Dimethyl-1,4-phenylenediamine (SABIO-RK)